Pathway figure: GDF15: an emerging modulator of immunity and a strategy in COVID-19 in association with iron metabolism
Paper: GDF15: an emerging modulator of immunity and a strategy in COVID-19 in association with iron metabolism. Luc Rochette, et al. Trends Endocrinol Metab. 2021 Nov;32(11):875-889. PMC8423996, F2
Possible Homo sapiens genes, matched automatically to the figure's text: SOCS1, SOCS3, ADAM17, ACE2

Caption: Role of inflammatory response, cytokine storm, and monocyte recruitment in endothelial vascular dysfunction (endothelialitis) during coronavirus disease 2019 (COVID-19) [severe acute respiratory syndrome coronavirus 2 (SARS-CoV-2) infection].Angiotensin (Ang)-II is formed from the cleavage of Ang-I by angiotensin-converting enzyme (ACE). Ang-II binds to Ang-II type 1 (AT1R), and type 2 (AT2R) receptors. ACE2 is a monocarboxypeptidase homologous to ACE the active site of which is exposed at the extracellular surface. Ang II can be hydrolyzed into Ang(1-7) through the actions of ACE2. The polypeptide Ang I can be converted into Ang(1-7) by the actions of neprilysin (NEP). Ang(1-7) activates the G-protein-coupled mitochondrial assembly (MAS) receptor (MASR). The soluble form of ACE2 (sACE2) circulates in the blood. In COVID-19 (SARS-CoV-2), the proinflammatory response and cytokine storm represent the cornerstone of COVID-19 pathogenesis, inducing critical incidences for the host. A cytokine profile in COVID-19 is characterized by increases in various endogenous compounds, such as interleukin (IL) -6, IL-10, tumor necrosis factor-α (TNF-α), and the Notch 1-4 pathway. Suppressor of the cytokine signaling proteins (SOCS 1/3) regulate the immune response.
